Candidate Homo sapiens genes, from OCR of the figure and alias matching: CIC, ACLY, FAS, COP1

Caption: Regulatory mechanisms of de novo lipogenesis (DNL) involve allosteric regulation, covalent modifications and transcriptional changes. Allosteric activators include citrate, glucose 6-phosphate (G6P) and fructose 6-phosphate (F6P) while oxaloacetate (OAA) and long-chain fatty acyl (LCFA)-CoAs are allosteric inhibitors. Regulatory phosphorylation is facilitated by several enzymes including AMP-activated protein kinase (AMPK), AKT, branched-chain α-keto dehydrogenase kinase (BDK), glycogen synthase kinase 3 (GSK3) and protein kinase A (PKA), whereas caspase 10 and constitutive photomorphogenic 1 (COP1) facilitate the degradation of ATP-citrate lyase (ACLY) and fatty acid synthase (FAS), respectively. Transcriptional modifications are regulated by two major transcription factors, sterol regulatory element-binding protein 1c (SREBP1c) and carbohydrate-responsive element-binding protein (ChREBP). Additional transcription factors, such as liver X receptor (LXR) are also implicated in the transcriptional regulation to varying degrees of importance depending on the cell type. ACC, acetyl-CoA carboxylase; CIC, citrate/isocitrate carrier; FAS, fatty acid synthase; PPP, pentose phosphate pathway; TCA, tricarboxylic acid; X5P, xylulose 5-phosphate.
Paper: Lipogenesis inhibitors: therapeutic opportunities and challenges. Battsetseg Batchuluun, et al. Nat Rev Drug Discov. 2022;21(4):283-305. PMC8758994, F3
Pathway figure: Physiological regulation of DNL
